Source: MetaCyc pathway diagram

Processes:
1. D-mannopyranose + ATP => D-mannopyranose 6-phosphate + ADP + H+
   catalysed by: mannokinase (needs or is activated by Mg2+) (inhibited by D-mannosamine); hexokinase (inhibited by β-D-glucose 6-phosphate, ADP); mannokinase; hexokinase [chloroplast stroma]
2. phosphoenolpyruvate + H2O + D-mannopyranose 6-phosphate => 3-deoxy-D-glycero-D-galacto-nononate 9-phosphate + phosphate
   catalysed by: 2-keto-3-deoxy-D-glycero-D-galacto-nononate-9-phosphate synthase (needs or is activated by Ni2+, Mn2+, Mg2+, Co2+) (inhibited by EDTA, sodium chloride); BT1714
3. 3-deoxy-D-glycero-D-galacto-nononate 9-phosphate + H2O => Kdn + phosphate
   catalysed by: 2-keto-3-deoxy-D-glycero-D-galacto-nononate-9-phosphate phosphatase
4. Kdn + CTP => diphosphate + CMP-Kdn
   catalysed by: 2-keto-3-deoxy-D-glycero-D-galacto-nononate cytidylyltransferase [nucleus]; 2-keto-3-deoxy-D-glycero-D-galacto-nononate cytidylyltransferase

The pathway described above is: CMP-2-keto-3-deoxy-D-glycero-D-galacto-nononate biosynthesis

Identifier: PWY-6140
